Left side:
- 4-hydroxy-all-trans-beta-carotene [4-hydroxy-all-trans-β-carotene]: CHEBI:140677; formula C40H56O, charge 0; SMILES CC1=C(/C=C/C(C)=C/C=C/C(C)=C/C=C/C=C(C)/C=C/C=C(C)/C=C/C2=C(C)C(O)CCC2(C)C)C(C)(C)CCC1
- AH2 [hydrogen donor]: CHEBI:17499; formula H2R, charge 0; SMILES [H]*[H]
- O2 [dioxygen]: CHEBI:15379; formula O2, charge 0; SMILES O=O
Right side:
- 4,4-dihydroxy-all-trans-beta-carotene [4,4-dihydroxy-all-trans-β-carotene]: CHEBI:140678; formula C40H56O2, charge 0; SMILES CC1=C(/C=C/C(C)=C/C=C/C(C)=C/C=C/C=C(C)/C=C/C=C(C)/C=C/C2=C(C)C(O)(O)CCC2(C)C)C(C)(C)CCC1
- A [hydrogen acceptor]: CHEBI:13193; formula R, charge 0; SMILES *
- H2O [water]: CHEBI:15377; formula H2O, charge 0; SMILES O
Reaction SMILES (left to right): CC1=C(/C=C/C(C)=C/C=C/C(C)=C/C=C/C=C(C)/C=C/C=C(C)/C=C/C2=C(C)C(O)CCC2(C)C)C(C)(C)CCC1.[H]*[H].O=O>>CC1=C(/C=C/C(C)=C/C=C/C(C)=C/C=C/C=C(C)/C=C/C=C(C)/C=C/C2=C(C)C(O)(O)CCC2(C)C)C(C)(C)CCC1.*.[H]O[H]
Status: approved, chemically balanced.

Literature: PMID:15659105

These participants make up RHEA:56728: 4-hydroxy-all-trans-beta-carotene + AH2 + O2 = 4,4-dihydroxy-all-trans-beta-carotene + A + H2O
Cross-references: MetaCyc RXN-18957
Comment: RHEA:56728 part of RHEA:55660
